Organism: Pseudomonas aeruginosa PAO1
Location: Cytoplasmic
General function: regulation of transcription, DNA-templated
Specific function: sequence-specific DNA binding transcription factor activity

Protein: probable transcriptional regulator (PA2316)